Regulated entity: KIF20B
Type: protein
Organism: Homo sapiens
Identifier: Q96Q89
Protein name: Kinesin-like protein KIF20B

Curated causal relations that act on it:
CDK1 (Cyclin-dependent kinase 1) up-regulates the activity of KIF20B by phosphorylation at Thr1644 (VKHPGCTtPVTVKIP).
  Evidence (PMID 11470801; Homo sapiens): Here we report the identification of a novel KRP, termed KRMP1, which undergoes in vivo phosphorylation. The carboxyl-terminal globular tail domain is strongly phosphorylated by mitotic kinase activities almost attributed to cdc2 kinase, which is responsible for phosphorylation on residue Thr-1604 of KRMP1.